Curated model of A. baumannii ATCC 19606 (BioModels MODEL2406250008): genome-scale metabolic model of Acinetobacter baumannii ATCC 19606 = CIP 70.34 = JCM 6841 (continued)
- Glyoxylate and dicarboxylate metabolism; rn01100 Metabolic pathways; rn01120 Microbial metabolism in diverse environments; rn01200 Carbon metabolism: 1, 1
- Alanine, aspartate and glutamate metabolism; rn00460 Cyanoamino acid metabolism; rn01100 Metabolic pathways; rn01110 Biosynthesis of secondary metabolites: 1, 2
- Glyoxylate and dicarboxylate metabolism; rn00680 Methane metabolism; rn01100 Metabolic pathways; rn01120 Microbial metabolism in diverse environments; rn01200 Carbon metabolism: 1, 1
- Methane metabolism; rn01120 Microbial metabolism in diverse environments; rn01200 Carbon metabolism: 1, 1
- SULFITE transport: 1, 0
- Alanine, aspartate and glutamate metabolism; rn01100 Metabolic pathways; rn01110 Biosynthesis of secondary metabolites: 1, 0
- Metabolic pathways; rn01120 Microbial metabolism in diverse environments: 1, 1
- Glycolysis / Gluconeogenesis; rn00680 Methane metabolism; rn01100 Metabolic pathways; rn01110 Biosynthesis of secondary metabolites; rn01120 Microbial metabolism in diverse environments; rn01200 Carbon metabolism; rn01230 Biosynthesis of amino acids: 1, 1
- Tropane, piperidine and pyridine alkaloid biosynthesis: 1, 3
- Phenylalanine metabolism; rn00400 Phenylalanine, tyrosine and tryptophan biosynthesis; rn00960 Tropane, piperidine and pyridine alkaloid biosynthesis; rn01100 Metabolic pathways; rn01110 Biosynthesis of secondary metabolites; rn01210 2-Oxocarboxylic acid metabolism; rn01230 Biosynthesis of amino acids: 1, 3
- LAT transport: 1, 2
- beta-Alanine metabolism; rn00562 Inositol phosphate metabolism; rn00640 Propanoate metabolism; rn01100 Metabolic pathways; rn01200 Carbon metabolism: 1, 2
- Glycolysis / Gluconeogenesis; rn00620 Pyruvate metabolism; rn01100 Metabolic pathways; rn01120 Microbial metabolism in diverse environments: 1, 4
- Ubiquinone and other terpenoid-quinone biosynthesis; rn00350 Tyrosine metabolism; rn00400 Phenylalanine, tyrosine and tryptophan biosynthesis; rn00401 Novobiocin biosynthesis; rn00950 Isoquinoline alkaloid biosynthesis; rn01100 Metabolic pathways; rn01110 Biosynthesis of secondary metabolites; rn01210 2-Oxocarboxylic acid metabolism; rn01230 Biosynthesis of amino acids: 1, 3
- Tetracycline biosynthesis: 1, 6
- Aflatoxin biosynthesis: 1, 6
- Fatty acid biosynthesis; rn00253 Tetracycline biosynthesis; rn00254 Aflatoxin biosynthesis; rn00620 Pyruvate metabolism; rn00640 Propanoate metabolism; rn00720 Carbon fixation pathways in prokaryotes; rn01100 Metabolic pathways; rn01110 Biosynthesis of secondary metabolites; rn01120 Microbial metabolism in diverse environments; rn01200 Carbon metabolism; rn01212 Fatty acid metabolism: 1, 6
- Glycolysis / Gluconeogenesis; rn01100 Metabolic pathways: 1, 1
- Glycerolipid metabolism; rn01100 Metabolic pathways: 1, 1
- beta-Alanine metabolism; rn00640 Propanoate metabolism; rn01100 Metabolic pathways: 1, 1
- Valine, leucine and isoleucine degradation; rn00640 Propanoate metabolism; rn01100 Metabolic pathways: 1, 2
- Glyoxylate and dicarboxylate metabolism; rn00670 One carbon pool by folate: 1, 1
- Glycine, serine and threonine metabolism; rn00460 Cyanoamino acid metabolism; rn00630 Glyoxylate and dicarboxylate metabolism; rn00670 One carbon pool by folate; rn00680 Methane metabolism; rn01100 Metabolic pathways; rn01110 Biosynthesis of secondary metabolites; rn01120 Microbial metabolism in diverse environments; rn01200 Carbon metabolism; rn01230 Biosynthesis of amino acids: 1, 1
- Cysteine and methionine metabolism; rn00670 One carbon pool by folate; rn01100 Metabolic pathways; rn01110 Biosynthesis of secondary metabolites; rn01230 Biosynthesis of amino acids: 1, 1
- Galactose metabolism; rn00520 Amino sugar and nucleotide sugar metabolism; rn01100 Metabolic pathways; rn01110 Biosynthesis of secondary metabolites: 1, 3
- Glycolysis / Gluconeogenesis; rn00052 Galactose metabolism; rn00500 Starch and sucrose metabolism; rn00520 Amino sugar and nucleotide sugar metabolism; rn01100 Metabolic pathways; rn01110 Biosynthesis of secondary metabolites; rn01120 Microbial metabolism in diverse environments: 1, 2
- URACIL transport: 1, 1
- Glycine, serine and threonine metabolism; rn00290 Valine, leucine and isoleucine biosynthesis; rn01100 Metabolic pathways; rn01110 Biosynthesis of secondary metabolites; rn01230 Biosynthesis of amino acids: 1, 3
- Pentose phosphate pathway; rn00230 Purine metabolism; rn01100 Metabolic pathways; rn01110 Biosynthesis of secondary metabolites; rn01120 Microbial metabolism in diverse environments; rn01200 Carbon metabolism; rn01230 Biosynthesis of amino acids: 1, 2
- Pentose phosphate pathway; rn00230 Purine metabolism: 1, 2
- Glycolysis / Gluconeogenesis; rn00030 Pentose phosphate pathway; rn01100 Metabolic pathways; rn01120 Microbial metabolism in diverse environments; rn01200 Carbon metabolism: 1, 1
- Methane metabolism; rn00710 Carbon fixation in photosynthetic organisms; rn01100 Metabolic pathways; rn01120 Microbial metabolism in diverse environments; rn01200 Carbon metabolism: 1, 1
- Glycolysis / Gluconeogenesis; rn00030 Pentose phosphate pathway; rn00051 Fructose and mannose metabolism; rn01100 Metabolic pathways; rn01110 Biosynthesis of secondary metabolites; rn01120 Microbial metabolism in diverse environments; rn01200 Carbon metabolism; rn01230 Biosynthesis of amino acids: 1, 1
- Purine metabolism; rn00250 Alanine, aspartate and glutamate metabolism; rn01100 Metabolic pathways; rn01110 Biosynthesis of secondary metabolites: 1, 1
- Citrate cycle (TCA cycle); rn00620 Pyruvate metabolism; rn00720 Carbon fixation pathways in prokaryotes; rn01100 Metabolic pathways; rn01110 Biosynthesis of secondary metabolites; rn01120 Microbial metabolism in diverse environments; rn01200 Carbon metabolism: 1, 2
- D-Alanine metabolism; rn00550 Peptidoglycan biosynthesis; rn01100 Metabolic pathways: 1, 1
- Histidine metabolism ///: 1, 5
- Histidine metabolism; rn01100 Metabolic pathways; rn01110 Biosynthesis of secondary metabolites: 1, 1
- Fatty acid degradation; rn00650 Butanoate metabolism; rn01100 Metabolic pathways; rn01200 Carbon metabolism; rn01212 Fatty acid metabolism: 1, 1
- Inositol phosphate metabolism; rn01100 Metabolic pathways: 1, 1
- Streptomycin biosynthesis; rn00562 Inositol phosphate metabolism; rn01100 Metabolic pathways; rn01110 Biosynthesis of secondary metabolites: 1, 1
- Valine, leucine and isoleucine biosynthesis; rn00620 Pyruvate metabolism; rn01100 Metabolic pathways; rn01110 Biosynthesis of secondary metabolites; rn01210 2-Oxocarboxylic acid metabolism; rn01230 Biosynthesis of amino acids: 1, 1
- Valine, leucine and isoleucine degradation; rn00290 Valine, leucine and isoleucine biosynthesis; rn00770 Pantothenate and CoA biosynthesis; rn00966 Glucosinolate biosynthesis; rn01100 Metabolic pathways; rn01110 Biosynthesis of secondary metabolites; rn01210 2-Oxocarboxylic acid metabolism; rn01230 Biosynthesis of amino acids: 1, 1
- Valine, leucine and isoleucine biosynthesis; rn01100 Metabolic pathways; rn01110 Biosynthesis of secondary metabolites: 1, 1
- Glyoxylate and dicarboxylate metabolism; rn01110 Biosynthesis of secondary metabolites; rn01200 Carbon metabolism: 1, 1
- One carbon pool by folate; rn01100 Metabolic pathways; rn01120 Microbial metabolism in diverse environments: 1, 2
- Fatty acid biosynthesis; rn00071 Fatty acid degradation; rn01100 Metabolic pathways; rn01212 Fatty acid metabolism: 1, 1
- Cysteine and methionine metabolism; rn00920 Sulfur metabolism; rn01100 Metabolic pathways: 1, 1
- Glycolysis/ Gluconeogenesis: 1, 2
- Arachidonic acid metabolism: 1, 1
- Arachidonic acid metabolism; rn01100 Metabolic pathways: 1, 1
- Metabolic pathways; rn01200 Carbon metabolism; rn01210 2-Oxocarboxylic acid metabolism; rn01230 Biosynthesis of amino acids: 1, 3
- Glyoxylate and dicarboxylate metabolism; rn01120 Microbial metabolism in diverse environments: 1, 0
- Glyoxylate and dicarboxylate metabolism; rn01100 Metabolic pathways; rn01110 Biosynthesis of secondary metabolites: 1, 5
- Synthesis and degradation of ketone bodies; rn00280 Valine, leucine and isoleucine degradation; rn00650 Butanoate metabolism; rn01100 Metabolic pathways: 1, 2
- Synthesis and degradation of ketone bodies; rn00650 Butanoate metabolism; rn01100 Metabolic pathways: 1, 1
- Phenylalanine metabolism; rn01100 Metabolic pathways: 1, 1
- Steroid degradation: 1, 1
- Glycine, serine and threonine metabolism; rn00561 Glycerolipid metabolism; rn00630 Glyoxylate and dicarboxylate metabolism; rn01100 Metabolic pathways; rn01110 Biosynthesis of secondary metabolites: 1, 1
- Glycolysis / Gluconeogenesis; rn00260 Glycine, serine and threonine metabolism; rn00680 Methane metabolism; rn01100 Metabolic pathways; rn01110 Biosynthesis of secondary metabolites; rn01120 Microbial metabolism in diverse environments; rn01200 Carbon metabolism; rn01230 Biosynthesis of amino acids: 1, 1
- Pentose phosphate pathway; rn00040 Pentose and glucuronate interconversions; rn00710 Carbon fixation in photosynthetic organisms; rn01100 Metabolic pathways; rn01110 Biosynthesis of secondary metabolites; rn01120 Microbial metabolism in diverse environments; rn01200 Carbon metabolism; rn01230 Biosynthesis of amino acids: 1, 1
- Glycolysis / Gluconeogenesis; rn01110 Biosynthesis of secondary metabolites; rn01120 Microbial metabolism in diverse environments: 1, 1
- Phenylalanine, tyrosine and tryptophan biosynthesis; rn01110 Biosynthesis of secondary metabolites: 1, 1
- Polycyclic aromatic hydrocarbon degradation: 1, 2
- Benzoate degradation; rn00624 Polycyclic aromatic hydrocarbon degradation; rn01100 Metabolic pathways; rn01120 Microbial metabolism in diverse environments; rn01220 Degradation of aromatic compounds: 1, 2
- Alanine, aspartate and glutamate metabolism; rn00650 Butanoate metabolism; rn01100 Metabolic pathways: 1, 1
- Ubiquinone and other terpenoid-quinone biosynthesis; rn01053 Biosynthesis of siderophore group nonribosomal peptides; rn01100 Metabolic pathways; rn01110 Biosynthesis of secondary metabolites: 1, 1
- Phenylalanine, tyrosine and tryptophan biosynthesis; rn00401 Novobiocin biosynthesis; rn01100 Metabolic pathways; rn01110 Biosynthesis of secondary metabolites; rn01230 Biosynthesis of amino acids: 1, 1
- Pentose phosphate pathway; rn01100 Metabolic pathways; rn01110 Biosynthesis of secondary metabolites; rn01120 Microbial metabolism in diverse environments; rn01200 Carbon metabolism: 1, 1
- Pentose phosphate pathway; rn01100 Metabolic pathways; rn01120 Microbial metabolism in diverse environments: 1, 1
- Glycine, serine and threonine metabolism; rn00564 Glycerophospholipid metabolism; rn01100 Metabolic pathways: 1, 1
- Valine, leucine and isoleucine degradation; rn00630 Glyoxylate and dicarboxylate metabolism; rn00640 Propanoate metabolism; rn00720 Carbon fixation pathways in prokaryotes; rn01100 Metabolic pathways; rn01120 Microbial metabolism in diverse environments; rn01200 Carbon metabolism: 1, 1
- Sulfur metabolism; rn01120 Microbial metabolism in diverse environments: 1, 1
- Tryptophan metabolism; rn00630 Glyoxylate and dicarboxylate metabolism; rn01100 Metabolic pathways: 1, 1
- Amino sugar and nucleotide sugar metabolism; rn01110 Biosynthesis of secondary metabolites: 1, 1
- Fatty acid degradation; rn00310 Lysine degradation; rn00380 Tryptophan metabolism; rn00650 Butanoate metabolism; rn00720 Carbon fixation pathways in prokaryotes; rn01100 Metabolic pathways; rn01120 Microbial metabolism in diverse environments; rn01200 Carbon metabolism; rn01212 Fatty acid metabolism: 1, 3
- Benzoate degradation; rn00650 Butanoate metabolism; rn01100 Metabolic pathways; rn01120 Microbial metabolism in diverse environments; rn01200 Carbon metabolism: 1, 2
- Fatty acid degradation ///: 1, 1
- AC_transport: 1, 3
- Pyrimidine metabolism; rn00670 One carbon pool by folate; rn01100 Metabolic pathways: 1, 1
- Biosynthesis of unsaturated fatty acids; rn01212 Fatty acid metabolism: 1, 2
- Fructose and mannose metabolism; rn01120 Microbial metabolism in diverse environments: 1, 1
- Arginine and proline metabolism; rn01100 Metabolic pathways; rn01210 2-Oxocarboxylic acid metabolism; rn01230 Biosynthesis of amino acids: 1, 1
- Benzoxazinoid biosynthesis: 1, 1
- Phenylalanine, tyrosine and tryptophan biosynthesis; rn00402 Benzoxazinoid biosynthesis; rn01100 Metabolic pathways; rn01110 Biosynthesis of secondary metabolites: 1, 1
- Isoquinoline alkaloid biosynthesis; rn01110 Biosynthesis of secondary metabolites: 1, 4
- Microbial metabolism in diverse environments ///: 1, 1
- Tyrosine metabolism; rn01100 Metabolic pathways; rn01120 Microbial metabolism in diverse environments ///: 1, 1
- Ubiquinone and other terpenoid-quinone biosynthesis; rn00350 Tyrosine metabolism; rn01100 Metabolic pathways: 1, 1
- Phenylalanine metabolism; rn00643 Styrene degradation; rn01100 Metabolic pathways; rn01120 Microbial metabolism in diverse environments: 1, 1
- Phenylalanine metabolism; rn00643 Styrene degradation; rn01120 Microbial metabolism in diverse environments: 1, 2
- Fructose and mannose metabolism; rn01100 Metabolic pathways; rn01120 Microbial metabolism in diverse environments: 1, 1
- Glycine, serine and threonine metabolism; rn00400 Phenylalanine, tyrosine and tryptophan biosynthesis; rn01100 Metabolic pathways; rn01110 Biosynthesis of secondary metabolites; rn01230 Biosynthesis of amino acids: 1, 2
- Lysine biosynthesis; rn01100 Metabolic pathways; rn01120 Microbial metabolism in diverse environments; rn01230 Biosynthesis of amino acids: 1, 1
- Glycolysis / Gluconeogenesis; rn00030 Pentose phosphate pathway; rn01100 Metabolic pathways; rn01110 Biosynthesis of secondary metabolites; rn01120 Microbial metabolism in diverse environments: 1, 1
- Glycolysis / Gluconeogenesis; rn00030 Pentose phosphate pathway; rn00500 Starch and sucrose metabolism; rn00520 Amino sugar and nucleotide sugar metabolism; rn01100 Metabolic pathways; rn01110 Biosynthesis of secondary metabolites; rn01120 Microbial metabolism in diverse environments; rn01200 Carbon metabolism: 1, 1
- Nucleotide sugars metabolism: 1, 2
- Benzoate degradation; rn01100 Metabolic pathways; rn01120 Microbial metabolism in diverse environments: 1, 6
- Fatty acid degradation; rn00310 Lysine degradation; rn00362 Benzoate degradation; rn00380 Tryptophan metabolism; rn00627 Aminobenzoate degradation; rn00650 Butanoate metabolism; rn00720 Carbon fixation pathways in prokaryotes; rn01100 Metabolic pathways; rn01120 Microbial metabolism in diverse environments; rn01200 Carbon metabolism; rn01212 Fatty acid metabolism: 1, 14
- beta-Alanine metabolism; rn00640 Propanoate metabolism; rn00720 Carbon fixation pathways in prokaryotes; rn01100 Metabolic pathways; rn01120 Microbial metabolism in diverse environments; rn01200 Carbon metabolism: 1, 14
- LYS transport: 1, 2
- Cysteine and methionine metabolism; rn01230 Biosynthesis of amino acids: 1, 2
- Fatty acid degradation; rn00650 Butanoate metabolism: 1, 2
- Arginine and proline metabolism; rn00332 Carbapenem biosynthesis; rn01100 Metabolic pathways; rn01110 Biosynthesis of secondary metabolites; rn01230 Biosynthesis of amino acids: 1, 0
- Streptomycin biosynthesis; rn01110 Biosynthesis of secondary metabolites: 1, 1
- Tyrosine metabolism; rn01100 Metabolic pathways ///: 1, 1
- Purine metabolism; rn01120 Microbial metabolism in diverse environments: 1, 1
- One carbon pool by folate; rn00970 Aminoacyl-tRNA biosynthesis: 1, 1
- Tyrosine metabolism ///: 1, 5
- Steroid hormone biosynthesis: 1, 1
- Tyrosine metabolism; rn00950 Isoquinoline alkaloid biosynthesis; rn01100 Metabolic pathways; rn01110 Biosynthesis of secondary metabolites: 1, 1
- Purine metabolism ///: 1, 1
- Fatty acid degradation; rn01100 Metabolic pathways; rn01212 Fatty acid metabolism: 1, 1
- Tyrosine metabolism; rn01100 Metabolic pathways: 1, 4
- Phosphonate and phosphinate metabolism; rn00600 Sphingolipid metabolism; rn01100 Metabolic pathways ///: 1, 3
- NH3 transport: 1, 0
- Caprolactam degradation; rn01100 Metabolic pathways; rn01120 Microbial metabolism in diverse environments; rn01220 Degradation of aromatic compounds: 1, 4
- Butanoate metabolism ///: 1, 4
- Chloroalkane and chloroalkene degradation: 1, 0
- Chlorocyclohexane and chlorobenzene degradation; rn00625 Chloroalkane and chloroalkene degradation; rn01100 Metabolic pathways; rn01120 Microbial metabolism in diverse environments: 1, 0
- Taurine and hypotaurine metabolism; rn00920 Sulfur metabolism: 1, 1
- Porphyrin and chlorophyll metabolism; rn00970 Aminoacyl-tRNA biosynthesis; rn01100 Metabolic pathways; rn01110 Biosynthesis of secondary metabolites: 1, 1
- Thiamine metabolism; rn00900 Terpenoid backbone biosynthesis; rn01100 Metabolic pathways; rn01110 Biosynthesis of secondary metabolites: 1, 1
- Butirosin and neomycin biosynthesis: 1, 1
- Butirosin and neomycin biosynthesis; rn00740 Riboflavin metabolism; rn01100 Metabolic pathways: 1, 1
- Biosynthesis of vancomycin group antibiotics: 1, 0
- Streptomycin biosynthesis; rn00523 Polyketide sugar unit biosynthesis; rn01055 Biosynthesis of vancomycin group antibiotics; rn01100 Metabolic pathways; rn01110 Biosynthesis of secondary metabolites: 1, 0
- Caprolactam degradation; rn01100 Metabolic pathways; rn01120 Microbial metabolism in diverse environments: 1, 2
- Glycine, serine and threonine metabolism; rn01100 Metabolic pathways; rn01120 Microbial metabolism in diverse environments; rn01210 2-Oxocarboxylic acid metabolism; rn01230 Biosynthesis of amino acids: 1, 1
- Linoleic acid metabolism: 1, 1
- Linoleic acid metabolism; rn01100 Metabolic pathways: 1, 1
- BZ transport: 1, 0
- Porphyrin and chlorophyll metabolism; rn01110 Biosynthesis of secondary metabolites: 1, 1
- PUT transport: 1, 0
- Glycolysis / Gluconeogenesis; rn00020 Citrate cycle (TCA cycle); rn00280 Valine, leucine and isoleucine degradation; rn00620 Pyruvate metabolism; rn01100 Metabolic pathways; rn01110 Biosynthesis of secondary metabolites; rn01120 Microbial metabolism in diverse environments: 1, 3
- Fatty acid biosynthesis; rn01040 Biosynthesis of unsaturated fatty acids; rn01212 Fatty acid metabolism: 1, 1
- alpha-Linolenic acid metabolism: 1, 1
- alpha-Linolenic acid metabolism; rn01100 Metabolic pathways: 1, 1
- XAN transport: 1, 2
- Geraniol degradation: 1, 5
- Geraniol degradation; rn01110 Biosynthesis of secondary metabolites: 1, 5
- Fluorobenzoate degradation; rn01120 Microbial metabolism in diverse environments; rn01220 Degradation of aromatic compounds: 1, 3
- AKG transport: 1, 2
- Drug metabolism - cytochrome P450: 1, 9
- Phosphonate and phosphinate metabolism; rn01110 Biosynthesis of secondary metabolites: 1, 1
- Pyrimidine metabolism; rn00720 Carbon fixation pathways in prokaryotes; rn01100 Metabolic pathways; rn01120 Microbial metabolism in diverse environments; rn01200 Carbon metabolism: 1, 1
- ARG transport: 1, 2
- GLN transport: 1, 2
- 2-Oxocarboxylic acid metabolism; rn01230 Biosynthesis of amino acids: 1, 2
- Citrate cycle (TCA cycle); rn00620 Pyruvate metabolism; rn00650 Butanoate metabolism; rn01100 Metabolic pathways; rn01110 Biosynthesis of secondary metabolites; rn01120 Microbial metabolism in diverse environments; rn01200 Carbon metabolism: 1, 1
- Nitrogen metabolism ///: 1, 0
- Arginine and proline metabolism; rn00332 Carbapenem biosynthesis; rn01110 Biosynthesis of secondary metabolites: 1, 1
- Fatty acid biosynthesis (nonanoic acid: 1, 8
- c9:0): 1, 8
- Fatty acid biosynthesis (nonanoic acid; c9:0): 1, 8
- Fatty acid biosynthesis (decanoic acid: 1, 8
- Fatty acid biosynthesis (decanoic acid; c10:0): 1, 8
- Fatty acid biosynthesis (undecanoic acid: 1, 8
- c11:0): 1, 8
- Fatty acid biosynthesis (undecanoic acid; c11:0): 1, 8
- Fatty acid biosynthesis (dodecanoic acid: 1, 8
- Fatty acid biosynthesis (dodecanoic acid; c12:0): 1, 8
- Fatty acid biosynthesis (tridecanoic acid: 1, 8
- c13:0): 1, 8
- Fatty acid biosynthesis (tridecanoic acid; c13:0): 1, 8
- Fatty acid biosynthesis (pentadecenoic acid: 1, 8
- c15:1): 1, 8
- Fatty acid biosynthesis (pentadecenoic acid; c15:1): 1, 8
- Fatty acid biosynthesis (hexadecanoic acid: 1, 8
- Fatty acid biosynthesis (hexadecanoic acid; c16:0): 1, 8
- Fatty acid biosynthesis (hexadecenoic acid: 1, 8
- Fatty acid biosynthesis (hexadecenoic acid; c16:1): 1, 8
- Fatty acid biosynthesis (heptadecanoic acid: 1, 8
- Fatty acid biosynthesis (heptadecanoic acid; c17:0): 1, 8
- Fatty acid biosynthesis (heptadecenoic acid: 1, 8
- Fatty acid biosynthesis (heptadecenoic acid; c17:1): 1, 8
- Fatty acid biosynthesis (octadecanoic acid: 1, 8
- Fatty acid biosynthesis (octadecanoic acid; c18:0): 1, 8
- Fatty acid biosynthesis (octadecenoic acid: 1, 8
- Fatty acid biosynthesis (octadecenoic acid; c18:1): 1, 8
- Fatty acid biosynthesis (nonadecanoic acid: 1, 8
- c19:0): 1, 8
- Fatty acid biosynthesis (nonadecanoic acid; c19:0): 1, 8
- Fatty acid biosynthesis (nonadecenoic acid: 1, 8
- c19:1): 1, 8
- Fatty acid biosynthesis (nonadecenoic acid; c19:1): 1, 8
- Fatty acid biosynthesis (eicosanoic acid: 1, 8
- c20:0): 1, 8
- Fatty acid biosynthesis (eicosanoic acid; c20:0): 1, 8
- Fatty acid metabolism (decanoic acid: 1, 24
- Fatty acid metabolism (decanoic acid; c10:0): 1, 24
- Fatty acid metabolism (dodecanoic acid: 1, 24
- Fatty acid metabolism (dodecanoic acid; c12:0): 1, 24
- Fatty acid metabolism (tetradecanoic acid: 1, 24
- c14:0): 1, 24
- Fatty acid metabolism (tetradecanoic acid; c14:0): 1, 24
- Fatty acid metabolism (pentadecanoic acid: 1, 24
- Fatty acid metabolism (pentadecanoic acid; c15:0): 1, 24
- Fatty acid metabolism (hexadecanoic acid: 1, 24
- Fatty acid metabolism (hexadecanoic acid; c16:0): 1, 24
- Fatty acid metabolism (hexadecenoic acid: 1, 24
- Fatty acid metabolism (hexadecenoic acid; c16:1): 1, 24
- Fatty acid metabolism (heptadecanoic acid: 1, 24
- Fatty acid metabolism (heptadecanoic acid; c17:0): 1, 24
- Fatty acid metabolism (heptadecenoic acid: 1, 24
- Fatty acid metabolism (heptadecenoic acid; c17:1): 1, 24
- Fatty acid metabolism (octadecanoic acid: 1, 24
- Fatty acid metabolism (octadecanoic acid; c18:0): 1, 24
- Fatty acid metabolism (octadecenoic acid: 1, 24
- Fatty acid metabolism (octadecenoic acid; c18:1): 1, 24
- Purine metabolism (De novo): 1, 2
- Aminophosphonate metabolism: 1, 5
- IMAL transport: 1, 0
- FRU transport: 1, 2
- GLC transport: 1, 0
- MLT transport: 1, 0
- MNT transport: 1, 0
- NAGA transport: 1, 0
- SUC transport: 1, 0
- TRE transport: 1, 0
- 2PG transport: 1, 0
- 3PG transport: 1, 0
- ICIT transport: 1, 0
- Na transport: 1, 7
- NO3 transport: 1, 8
- SLF transport: 1, 2
- ALA transport: 1, 0
- DALA transport: 1, 1
- DGLU transport: 1, 1
- LEU transport: 1, 2
- MET transport: 1, 2
- PHE transport: 1, 2
- SER transport: 1, 2
- DSER transport: 1, 0
- ORN transport: 1, 2
- ADN transport: 1, 1
- CYTD transport: 1, 1
- DA transport: 1, 1
- DC transport: 1, 1
- DG transport: 1, 1
- DT transport: 1, 1
- DU transport: 1, 1
- GSN transport: 1, 1
- URI transport: 1, 1
- CT transport: 1, 1
- TR transport: 1, 1
- ETHA transport: 1, 1
- ETOH transport: 1, 0
- Pentose and glucuronate interconversions;rn00053 Ascorbate and aldarate metabolism: 1, 4
- Pentose and glucuronate interconversions;: 1, 1
- Valine, leucine and isoleucine degradation; rn00410 beta-Alanine metabolism; rn00640 Propanoate metabolism: 1, 2
- GABA Transport: 1, 15
- pyruvate metabolism: 1, 1

Biomass reaction Biomass biosynthesis: 0.6 Proteins + 0.03 DNA (biomass component) + 0.19 RNA + 0.04 Phospholipids (biomass component) + 0.02 Lipids other than phospholipid + 0.005 Lippolysaccharide + 0.027 Peptidoglycan (biomass component) + 0.038 Exopolysaccharide + 0.03 Cofactors and vitamins + 46 ATP => 46 ADP + 46 Orthophosphate